Caption: A model for the PEPR pathway in the control of local and systemic immunity.The molecular links between PEPR-mediated signaling and the downstream SA and JA branches remain to be shown (dashed lines).
Paper: The Arabidopsis PEPR pathway couples local and systemic plant immunity. Annegret Ross, et al. EMBO J. 2014 Jan;33(1):62-75. PMC3990683, F8
Pathway figure: A model for the PEPR pathway in the control of local and systemic immunity.The molecular links between PEPR-mediated signaling and the downstream SA and JA branches remain to be shown (dashed lines)
